IRR1 (SGD:S000001288)
GO-CAM causal activity model. Organism: Saccharomyces cerevisiae S288C.

Annotated activities:
- IRR1 has chromatin binding [direct assay: PMID 9990856]
- IRR1 acts in mitotic sister chromatid cohesion [mutant phenotype: PMID 9990856]
- CPX-1867 acts in regulation of gene expression [mutant phenotype: PMID 39048795]
Other statements:
- IRR1 (located in cytoplasm (existence overlaps mitotic G1 phase)) [direct assay: PMID 28077952]
- IRR1 (located in cytosol (existence overlaps cellular response to hypoxia)) [direct assay: PMID 22932476]
- IRR1 (located in nucleus) [direct assay: PMID 22932476]
- IRR1 (part of mitotic cohesin complex) [direct assay: PMID 9990856]